Glycerophospholipid metabolism in Rhodopseudomonas palustris (strain ATCC BAA-98 / CGA009)

Class: Membrane lipid metabolism

Member: Glycerol-3-phosphate dehydrogenase [NAD(P)+], gene gpsA (RPA0254), UniProt P61746, EC 1.1.1.94
  dihydroxyacetone phosphate + NADH + H(+) => sn-glycerol 3-phosphate + NAD(+) [RHEA:11092]
  dihydroxyacetone phosphate + NADPH + H(+) => sn-glycerol 3-phosphate + NADP(+) [RHEA:11096]
  Location: Cytoplasm
  Function: Catalyzes the reduction of the glycolytic intermediate dihydroxyacetone phosphate (DHAP) to sn-glycerol 3-phosphate (G3P), the key precursor for phospholipid synthesis.
  Evidence for the pathway: by sequence model
